A KEGG organism pathway
Organism: Homo sapiens (human) (Eukaryotes > Animals > Mammals > Primates)

Reaction sequence 1 (genes listed for only part of it)
1. D-Glucose 1-phosphate => UDP-glucose. UTP + D-Glucose 1-phosphate <=> Diphosphate + UDP-glucose (R00289, EC 2.7.7.9). Catalysed by UTP--glucose-1-phosphate uridylyltransferase: UGP2 (7360).
2. UDP-glucose => Amylose. UDP-glucose + Amylose <=> UDP + Amylose (R00292, EC 2.4.1.11). Catalysed by glycogen synthase: GYS1 (2997), GYS2 (2998); glycogenin: GYG1 (2992), GYG2 (8908).
3. From the substrate of step 1: D-Glucose 1-phosphate => ADP-glucose. Reaction R00948. No gene is listed for this step.
4. ADP-glucose => Amylose. Reaction R02421. No gene is listed for this step.
5. Amylose <=> Starch (R02110, EC 2.4.1.18). Catalysed by 1,4-alpha-glucan branching enzyme: GBE1 (2632).

Reaction sequence 2
1. Starch => D-Glucose 1-phosphate. Starch + Orthophosphate <=> Amylose + D-Glucose 1-phosphate (R02111, EC 2.4.1.1). Catalysed by glycogen phosphorylase: PYGB (5834), PYGL (5836), PYGM (5837); glycogen debranching enzyme: AGL (178).
2. D-Glucose 1-phosphate <=> D-Glucose 6-phosphate (R08639, EC 5.4.2.2). Catalysed by phosphoglucomutase: PGM1 (5236).

Further reactions
D-Glucose => D-Glucose 6-phosphate. ATP + D-Glucose <=> ADP + D-Glucose 6-phosphate (R00299, EC 2.7.1.1, 2.7.1.2). Catalysed by hexokinase: HK1 (3098), HK2 (3099), HK3 (3101), HKDC1 (80201); glucokinase: GCK (2645).
D-Glucose 6-phosphate => D-Glucose. D-Glucose 6-phosphate + H2O <=> D-Glucose + Orthophosphate (R00303, EC 3.1.3.9). Catalysed by glucose-6-phosphatase: G6PC1 (2538), G6PC2 (57818), G6PC3 (92579).
alpha,alpha-Trehalose => D-Glucose. alpha,alpha-Trehalose + H2O <=> 2 D-Glucose (R00010, EC 3.2.1.28). Catalysed by alpha,alpha-trehalase: TREH (11181).
D-Glucose 6-phosphate <=> D-Fructose 6-phosphate (R00771, EC 5.3.1.9). Catalysed by glucose-6-phosphate isomerase: GPI (2821).
D-Glucose 1-phosphate => alpha-D-Glucose 1,6-bisphosphate. 3-Phospho-D-glyceroyl phosphate + D-Glucose 1-phosphate <=> 3-Phospho-D-glycerate + alpha-D-Glucose 1,6-bisphosphate (R01660, EC 2.7.1.106). Catalysed by glucose-1,6-bisphosphate synthase: PGM2L1 (283209).
Cellobiose => D-Glucose. Cellobiose + H2O <=> 2 D-Glucose (R00306, EC 3.2.1.21). Catalysed by beta-glucosidase: GBA3 (57733).
Cellodextrin => Cellobiose + D-Glucose. Cellodextrin + (n-2) H2O <=> (n-2) D-Glucose + Cellobiose (R02887, EC 3.2.1.21). Catalysed by beta-glucosidase: GBA3.
Starch => D-Glucose. Starch + H2O <=> D-Glucose + Starch (R01790, EC 3.2.1.3). Catalysed by maltase-glucoamylase: MGAM (8972), MGAM2 (93432).
Starch <=> Dextrin + Maltose (R02112, EC 3.2.1.1). Catalysed by alpha-amylase: AMY1A (276), AMY1B (277), AMY1C (278), AMY2A (279), AMY2B (280).
Maltose => D-Glucose. Maltose + H2O <=> 2 D-Glucose (R00028, EC 3.2.1.20). Catalysed by maltase-glucoamylase: MGAM, MGAM2; lysosomal alpha-glucosidase: GAA (2548); neutral alpha-glucosidase C: GANC (2595).
Dextrin => D-Glucose. Dextrin + H2O <=> D-Glucose + Dextrin (R01791, EC 3.2.1.10, 3.2.1.3). Catalysed by sucrase-isomaltase: SI (6476); maltase-glucoamylase: MGAM, MGAM2.
Maltodextrin => Maltose. Maltodextrin + H2O <=> Maltose (R11262, EC 3.2.1.1). Catalysed by alpha-amylase: AMY1A, AMY1B, AMY1C, AMY2A, AMY2B.
UDP-glucose => D-Glucose 1-phosphate. UDP-glucose + H2O <=> UMP + D-Glucose 1-phosphate (R00287, EC 3.6.1.9). Catalysed by ectonucleotide pyrophosphatase/phosphodiesterase family member 1/3: ENPP1 (5167), ENPP3 (5169).
Sucrose => D-Glucose + D-Fructose. Sucrose + H2O <=> D-Fructose + D-Glucose (R00801, EC 3.2.1.10, 3.2.1.20, 3.2.1.48). Catalysed by sucrase-isomaltase: SI; maltase-glucoamylase: MGAM, MGAM2; lysosomal alpha-glucosidase: GAA; neutral alpha-glucosidase C: GANC.
D-Fructose => D-Fructose 6-phosphate. ATP + D-Fructose <=> ADP + D-Fructose 6-phosphate (R00760, EC 2.7.1.1). Catalysed by hexokinase: HK1, HK2, HK3, HKDC1.
Isomaltose => D-Glucose. Isomaltose + H2O <=> alpha-D-Glucose + D-Glucose (R01718, EC 3.2.1.10). Catalysed by sucrase-isomaltase: SI.
beta-D-Glucoside => D-Glucose. beta-D-Glucoside + H2O <=> D-Glucose + ROH (R03527, EC 3.2.1.21). Catalysed by beta-glucosidase: GBA3.

Other genes on the map
PGM2 (55276): phosphoglucomutase 2 [K15779; EC 5.4.2.2, 5.4.2.7]

Compounds on the reference map, across all species
UDP-glucose; D-Glucose; D-Fructose 6-phosphate; Sucrose; D-Glucose 6-phosphate; D-Fructose; D-Glucose 1-phosphate; Cellobiose; Maltose; Isomaltose; Starch; Dextran; GDP-glucose; ADP-glucose; CDP-glucose; beta-D-Glucose 1-phosphate; alpha,alpha'-Trehalose 6-phosphate; Amylose; Dextrin; Cellulose; beta-D-Glucoside; 1,3-beta-D-Glucan; Cyclomaltodextrin; alpha,alpha-Trehalose; alpha-D-Glucose 1,6-bisphosphate; Levanbiose; Cellodextrin; Maltodextrin; Sucrose 6'-phosphate; Maltose 6'-phosphate; (2,1-beta-D-Fructosyl)n; 6-Phospho-beta-D-glucosyl-(1,4)-D-glucose; 3-Ketosucrose; Levan; 1-alpha-D-[(1->4)-alpha-D-Glucosyl](n-1)-alpha-D-glucopyranoside; Sucrose 6-phosphate; alpha-Maltose 1-phosphate

The pathway described above: Starch and sucrose metabolism - Homo sapiens (human)
KEGG pathway hsa00500
Class: Metabolism > Carbohydrate metabolism

Modules complete in this genome
Glycogen degradation, glycogen => glucose-6P (M00855)
Glycogen biosynthesis, glucose-1P => glycogen/starch (M00854)

Network elements
Glycogen biosynthesis (N00713): Glc-1P -- UGP2 >> (GYG1/2+GYS1/2) >> GBE1 -> Glycogen
Glycogen degradation (N00718): Glycogen -- (PYG+AGL) >> PGM1/2 -> Glc-6P -- G6PC1/2/3 -> Glc
Glycogen degradation (amylase) (N00720): Glycogen -- AMY >> (MGAM,GAA,GANC) -> Glc

Drugs
Acarbose (JAN/USAN/INN); Miglitol (JP19/USAN/INN); Voglibose (JP19/USAN/INN); Alglucosidase alfa (USAN/INN); Camiglibose (USAN); Ingliforib (USAN/INN); Sacrosidase (USAN); Duvoglustat (USAN/INN); Duvoglustat hydrochloride (USAN); Avalglucosidase alfa (USAN/INN); Cipaglucosidase alfa (USAN); Clervonafusp alfa (USAN/INN)

Related pathways
Glycolysis / Gluconeogenesis; Amino sugar and nucleotide sugar metabolism
